MNXR206094: reaction in the MetaNetX namespace

Reaction: PMF (MNXM01) [side 1] + Morphine-3-glucuronide (MNXM741080) [side 1] = PMF (MNXM01) [side 2] + Morphine-3-glucuronide (MNXM741080) [side 2]
Mass and charge balanced. Transport between compartments.

The same reaction in each source database:
- VMH MRPHN_3GLCt2: h [extracellular] + Morphine 3-Glucuronide [extracellular] => h [cytosol] + Morphine 3-Glucuronide [cytosol]
- VMH MRPHN_3GLCt2pp: h [periplasm] + Morphine 3-Glucuronide [periplasm] => h [cytosol] + Morphine 3-Glucuronide [cytosol]
